RPL7A: pathway-derived functional interactions
Reactome functional interaction network. Organism: Homo sapiens.

RPL7A acts on [catalysis, same complex, shared input] EEF1A1.
RPL7A acts on [catalysis] EIF2S1, EIF2S2, EIF2S3.
RPL7A acts on and is acted on by [catalysis, same complex, shared input] FAU, RPL10, RPL10A, RPL11, RPL12, RPL13, RPL13A, RPL14, RPL15, RPL17, RPL18, RPL18A, RPL19, RPL21, RPL22, RPL23, RPL23A, RPL24, RPL26, RPL27, RPL27A, RPL28, RPL29, RPL3, RPL30, RPL31, RPL32, RPL34, RPL35, RPL35A, RPL36, RPL36A, RPL37, RPL37A, RPL38, RPL39, RPL4, RPL41, RPL5, RPL6, RPL7, RPL8, RPL9, RPLP0, RPLP1, RPLP2, RPS10, RPS11, RPS12, RPS13, RPS14, RPS15, RPS15A, RPS16, RPS17, RPS18, RPS19, RPS2, RPS20, RPS21, RPS23, RPS24, RPS25, RPS26, RPS27, RPS27A, RPS28, RPS29, RPS3, RPS3A, RPS4X, RPS4Y1, RPS5, RPS6, RPS7, RPS8, RPS9, RPSA, UBA52.
RPL7A is acted on by [activation] DNAJC3, GRSF1.
RPL7A is acted on by [catalysis, same complex, shared input] SECISBP2.
RPL7A is acted on by [catalysis] SEC11A, SEC11C, SPCS1, SPCS2, SPCS3.
RPL7A is functionally linked, without direction, to [same complex, shared input] CASC3, DDOST, EEFSEC, EIF4A3, EIF4G1, EIF5B, ETF1, GSPT1, GSPT2, IMPACT, MAGOH, MAGOHB, NCBP1, NCBP2, PABPC1, PPP2CA, PPP2R1A, PPP2R2A, RBM8A, RNPS1, RPN1, RPN2, SEC61B, SEC61G, SMG1, SMG5, SMG6, SMG7, SMG8, SMG9, SRP14, SRP19, SRP54, SRP68, SRP72, SRP9, SRPRA, SRPRB, SSR1, SSR2, SSR3, SSR4, TRAM1, UPF1, UPF2, UPF3A, UPF3B.
RPL7A is functionally linked, without direction, to [same complex] EIF2AK4, GCN1.
RPL7A is functionally linked, without direction, to [shared input] DCP1A, EEF2, EIF1AX, PNRC2.